L-methionine biosynthesis via de novo pathway in Cereibacter sphaeroides (strain KD131 / KCTC 12085) (Rhodobacter sphaeroides)

Class: Amino-acid biosynthesis

Sub-pathway: O-acetyl-L-homoserine from L-homoserine
Step 1 of 1: Homoserine O-acetyltransferase, gene metAA (RSKD131_1318), UniProt B9KT32, EC 2.3.1.31
  L-homoserine + acetyl-CoA = O-acetyl-L-homoserine + CoA [RHEA:13701]
  Location: Cytoplasm
  Evidence for the pathway: by sequence model
